talaronoid C biosynthetic gene cluster (FunBGCs FBGC00170)

Organism: Aspergillus flavipes CNL-338
Core enzymes: chimeric TS

Genes, in cluster order
- tndB (QVR97761.1; 485 aa, -): cytochrome P450 monooxygenase TndB
- tndC (QVR97762.1; 764 aa, +): terpene synthase TndC
- tndD (QVR97763.1; 554 aa, +): major facilitator superfamily transporter TndD
- tndE (QVR97764.1; 363 aa, -): short-chain dehydrogenase/reductase TndE

References: PMID 36126322, doi:10.1021/acs.orglett.2c02904